Automatic matches of the figure's words to Homo sapiens gene names (unchecked): MARK1, FURIN, CRP

Caption: 27 genes were identified from the EcoCyc ROS detoxification pathway.
Paper: Using Consensus Bayesian Network to Model the Reactive Oxygen Species Regulatory Pathway. Liangdong Hu, et al. PLoS One. 2013;8(2):e56832. PMC3574104, F1
Pathway figure: Using Consensus Bayesian Network to Model the Reactive Oxygen Species Regulatory Pathway
